ITGB2: pathway-derived functional interactions
Reactome functional interaction network. Organism: Homo sapiens.

ITGB2 acts on [activation, same complex, shared input] PLG.
ITGB2 acts on [activation] NFKB1, RAP1A, RAP1B, RHOA.
ITGB2 acts on [catalysis, same complex] FYN.
ITGB2 is acted on by [activation] MST1, MST1R.
ITGB2 is acted on by [catalysis, same complex, shared input] PTK2, PTK2B.
ITGB2 is acted on by [expression control] HIF1A, SPI1.
ITGB2 is functionally linked, without direction, to [same complex, shared input] ACTB, ACTBL2, ACTG1, ACTN1, ACTN2, ACTN4, AGER, APOB, C3, CAV1, CCN1, CCN2, CD14, CD40LG, COL10A1, COL11A1, COL11A2, COL12A1, COL13A1, COL14A1, COL15A1, COL16A1, COL17A1, COL1A1, COL1A2, COL20A1, COL27A1, COL2A1, COL3A1, COL4A1, COL4A2, COL4A3, COL4A4, COL4A5, COL4A6, COL5A1, COL5A2, COL5A3, COL6A1, COL6A2, COL6A3, COL8A1, COL8A2, COL9A1, COL9A2, COL9A3, F10, F11R, FCGR2A, FGA, FGB, FGG, FLNA, FLNB, FN1, GP1BA, HCK, HMGB1, ICAM1, ICAM2, ICAM3, ICAM4, ICAM5, JAM3, KNG1, LAMA1, LAMA2, LAMA3, LAMA4, LAMA5, LAMB1, LAMB2, LAMB3, LAMB4, LAMC1, LAMC2, LAMC3, LPA, LRP1, MMP2, MMP9, NTN4, PLAT, PLAU, PLAUR, PROC, SELP, SELPLG, SPON2, TGFBI, THY1, TLN1, VCAM1, VCL.
ITGB2 is functionally linked, without direction, to [same complex] DMBT1, ITGA1, ITGA10, ITGA11, ITGA2, ITGA2B, ITGA3, ITGA4, ITGA5, ITGA6, ITGA7, ITGA8, ITGA9, ITGAD, ITGAE, ITGAL, ITGAM, ITGAV, ITGAX.
ITGB2 is functionally linked, without direction, to [shared input] JAM2, LIMS1, PARVA, PARVB.